MNXR110400: R06622

Reaction: 2-hydroxycyclohexan-1-one + H(+) + O2 + NADPH = NADP(+) + 2-hydroxyhexano-6-lactone + H2O
Mass and charge balanced.
Compounds:
- 2-hydroxycyclohexan-1-one (MNXM1523; chebi:17878), C6H10O2, charge 0, SMILES O=C1CCCCC1O
- H(+) (MNXM1; mnx:PROTON), H, charge 1, SMILES [H+]
- O2 (MNXM735438; chebi:15379), O2, charge 0, SMILES O=O
- NADPH (MNXM738702; chebi:57783), C21H26N7O17P3, charge -4, SMILES NC(=O)C1=CN([C@@H]2O[C@H](COP(=O)([O-])OP(=O)([O-])OC[C@H]3O[C@@H](N4C=NC5=C4N=CN=C5N)[C@H](OP(=O)([O-])[O-])[C@@H]3O)[C@@H](O)[C@H]2O)C=CC1
- NADP(+) (MNXM5; chebi:58349), C21H25N7O17P3, charge -3, SMILES NC(=O)C1=CC=C[N+]([C@@H]2O[C@H](COP(=O)([O-])OP(=O)([O-])OC[C@H]3O[C@@H](N4C=NC5=C4N=CN=C5N)[C@H](OP(=O)([O-])[O-])[C@@H]3O)[C@@H](O)[C@H]2O)=C1
- 2-hydroxyhexano-6-lactone (MNXM9842; chebi:31046), C6H10O3, charge 0, SMILES O=C1OCCCCC1O
- H2O (WATER; mnx:WATER), H2O, charge 0, SMILES [H]O[H]
EC numbers: 1.14.13.22 (cyclohexanone monooxygenase)

The same reaction in each source database:
- KEGG R06622: NADPH + 2-Hydroxycyclohexan-1-one + H+ + Oxygen <=> NADP+ + 1-Oxa-2-oxo-3-hydroxycycloheptane + H2O
- ModelSEED rxn04472 (R06622): NADPH + O2 + H+ + 2-Hydroxycyclohexan-1-one = H2O + NADP + 1-Oxa-2-oxo-3-hydroxycycloheptane
